A glycan

[Properties]
Mass: 666.5
Composition: (GlcNAc)2 (Man)1 (P)1

Name of this glycan: (GlcNAc)2 (Man)1 (P)1
KEGG glycan G12381

[Cross-references]
CCSD
GlyTouCan: G65996GC
JCGGDB: JCGG-STR024580
